A biochemical reaction

[Equation]
trans-1,3-Dichloropropene + H2O <=> trans-3-Chloro-2-propene-1-ol + Hydrochloric acid

[Compounds]
* H2O (C00001, H2O)
* Hydrochloric acid (C01327, HCl)
* trans-1,3-Dichloropropene (C06609, C3H4Cl2)
* trans-3-Chloro-2-propene-1-ol (C06611, C3H5ClO)

[Substrate-product pairs]
* trans-1,3-Dichloropropene / trans-3-Chloro-2-propene-1-ol (RC01340)

[Pathways]
* Chloroalkane and chloroalkene degradation (map00625)
* Metabolic pathways (map01100)
* Microbial metabolism in diverse environments (map01120)

The reaction described above: trans-1,3-dichloropropene chlorohydrolase
KEGG reaction R05367

[Enzymes]
* haloalkane dehalogenase (EC 3.8.1.5)

[Orthologs]
* haloalkane dehalogenase (dhaA, K01563)
